A biochemical reaction

Equation
p-Coumaroyl-CoA + Anthocyanidin-3,5-diglucoside <=> CoA + Anthocyanidin 3-glucoside-5-hydroxycinnamoylglucoside

Compounds
  CoA (C00010, C21H36N7O16P3S)
  p-Coumaroyl-CoA (C00223, C30H42N7O18P3S)
  Anthocyanidin-3,5-diglucoside (C06361, C27H29O15R2)
  Anthocyanidin 3-glucoside-5-hydroxycinnamoylglucoside (C06363, C36H35O17R2)

Substrate-product pairs
  CoA / p-Coumaroyl-CoA (RC00004)
  Anthocyanidin-3,5-diglucoside / Anthocyanidin 3-glucoside-5-hydroxycinnamoylglucoside (RC00041)

This reaction is 4-hydroxycinnamoyl-CoA:anthocyanidin 3,5-di-O-beta-D-glucoside 5-O-glucoside-6'''-O-4-hydroxycinnamoyltransferase.
KEGG reaction R05163

Enzymes
  anthocyanin 5-(6'''-hydroxycinnamoyltransferase) (EC 2.3.1.153)

Comment
  general reaction

Cross-references
  RHEA: 15664
